prefoldin complex
Organism: Homo sapiens
Source: HumanCellMap, localization

Members (21):
- CCT2, CCT3, CCT4, CCT5, CCT6A, CCT6B, CCT8, DCTN1, LPIN3, MLLT11, NOB1, PDCL3, PDRG1, PFDN2, PFDN5, PFDN6, PPP4R1, TCP1, TWF2, TXNDC9, VBP1